L-leucine biosynthesis in Nitratidesulfovibrio vulgaris (strain DP4) (Desulfovibrio vulgaris)

Class: Amino-acid biosynthesis

Sub-pathway: L-leucine from 3-methyl-2-oxobutanoate
Step 2 of 4: 3-isopropylmalate dehydratase large subunit, gene leuC (Dvul_0390), UniProt A1VAE7, EC 4.2.1.33
  (2R,3S)-3-isopropylmalate = (2S)-2-isopropylmalate [RHEA:32287]
  Cofactors: [4Fe-4S] cluster
  Evidence for the pathway: by sequence model
Step 2 of 4: 3-isopropylmalate dehydratase small subunit, gene leuD (Dvul_0389), UniProt A1VAE6, EC 4.2.1.33
  (2R,3S)-3-isopropylmalate = (2S)-2-isopropylmalate [RHEA:32287]
  Evidence for the pathway: by sequence model
